L-tryptophan biosynthesis in Buchnera aphidicola subsp. Baizongia pistaciae (strain Bp)

Class: Amino-acid biosynthesis

Sub-pathway: L-tryptophan from chorismate
Step 1 of 5: Anthranilate synthase component 1, gene trpE (bbp_526), UniProt Q89A29, EC 4.1.3.27
  chorismate + L-glutamine = anthranilate + pyruvate + L-glutamate + H(+) [RHEA:21732]
  Cofactors: Mg(2+)
  Regulation: Feedback inhibited by tryptophan.
Step 1 of 5: Anthranilate synthase component 2, gene trpG (bbp_525), UniProt Q89A30, EC 4.1.3.27
  chorismate + L-glutamine = anthranilate + pyruvate + L-glutamate + H(+) [RHEA:21732]
  Function: Part of a heterotetrameric complex that catalyzes the two-step biosynthesis of anthranilate, an intermediate in the biosynthesis of L-tryptophan. In the first step, the glutamine-binding beta subunit (TrpG) of anthranilate synthase (AS) provides the glutamine amidotransferase activity which generates ammonia as a substrate that, along with chorismate, is used in the second step, catalyzed by the large alpha subunit of AS (TrpE) to produce anthranilate. In the absence of TrpG, TrpE can synthesize anthranilate directly from chorismate and high concentrations of ammonia (By similarity).
Step 2 of 5: Anthranilate phosphoribosyltransferase, gene trpD (bbp_260), UniProt P59415, EC 2.4.2.18
  N-(5-phospho-beta-D-ribosyl)anthranilate + diphosphate = 5-phospho-alpha-D-ribose 1-diphosphate + anthranilate [RHEA:11768]
  Cofactors: Mg(2+)
  Evidence for the pathway: by sequence model
Step 3 of 5: Tryptophan biosynthesis protein TrpCF, gene trpC (bbp_259), UniProt P59459, EC 4.1.1.48, 5.3.1.24
  N-(5-phospho-beta-D-ribosyl)anthranilate = 1-(2-carboxyphenylamino)-1-deoxy-D-ribulose 5-phosphate [RHEA:21540]
  1-(2-carboxyphenylamino)-1-deoxy-D-ribulose 5-phosphate + H(+) = (1S,2R)-1-C-(indol-3-yl)glycerol 3-phosphate + CO2 + H2O [RHEA:23476]
Step 4 of 5: Tryptophan biosynthesis protein TrpCF, gene trpC (bbp_259), UniProt P59459, EC 4.1.1.48, 5.3.1.24
  N-(5-phospho-beta-D-ribosyl)anthranilate = 1-(2-carboxyphenylamino)-1-deoxy-D-ribulose 5-phosphate [RHEA:21540]
  1-(2-carboxyphenylamino)-1-deoxy-D-ribulose 5-phosphate + H(+) = (1S,2R)-1-C-(indol-3-yl)glycerol 3-phosphate + CO2 + H2O [RHEA:23476]
Step 5 of 5: Tryptophan synthase alpha chain, gene trpA (bbp_257), UniProt P59457, EC 4.2.1.20
  (1S,2R)-1-C-(indol-3-yl)glycerol 3-phosphate + L-serine = D-glyceraldehyde 3-phosphate + L-tryptophan + H2O [RHEA:10532]
  Function: The alpha subunit is responsible for the aldol cleavage of indoleglycerol phosphate to indole and glyceraldehyde 3-phosphate.
  Evidence for the pathway: by sequence model
Step 5 of 5: Tryptophan synthase beta chain, gene trpB (bbp_258), UniProt P59458, EC 4.2.1.20
  (1S,2R)-1-C-(indol-3-yl)glycerol 3-phosphate + L-serine = D-glyceraldehyde 3-phosphate + L-tryptophan + H2O [RHEA:10532]
  Cofactors: pyridoxal 5'-phosphate
  Evidence for the pathway: by sequence model
